# isocitrate lyase (Isocitrate lyase, aceA, UniProt P0A9G6)

Organism: Escherichia coli K-12
Cofactors: Magnesium
EC: 4.1.3.1
Copies in the complex: 4

## Reactions catalysed
Isocitric acid <=> Succinic acid + Glyoxylic acid

## Regulation
Hydroxypropanedioic acid inhibits (-) isocitrate lyase

## Function
Involved in isocitrate lyase activity. Catalyzes the formation of succinate and glyoxylate from isocitrate, a key step of the glyoxylate cycle. May be involved in the assimilation of one-carbon compounds via the isocitrate lyase- positive serine pathway.